Intracellular IL-6 signal transduction is initiated by dimerization of gp130 through binding of IL-6/IL-6R (classic signalling, left panel) or IL-6/sIL-6R (trans-signalling, right panel) to gp130
IL-6 in diabetes and cardiovascular complications. Dan Qu, et al. Br J Pharmacol. 2014 Aug;171(15):3595-3603. PMC4128059, F1

The intracellular IL-6 signal transduction is initiated by dimerization of gp130 through binding of IL-6/IL-6R (classic signalling, left panel) or IL-6/sIL-6R (trans-signalling, right panel) to gp130. Phosphorylation of tyrosine residues in gp130 upon dimerization leads to activation of three gp130 signalling pathways: JAK/STAT pathway (middle), SHP2/MAPK pathway (left) and PI3K/Akt pathway (right). SHP2, SRC homology domain 2-containing tyrosine phosphatase 2; PI3K, phosphatidylinositol 3-kinase.
